D-alanine degradation in Granulibacter bethesdensis (strain ATCC BAA-1260 / CGDNIH1)

Class: Amino-acid degradation

Sub-pathway: NH(3) and pyruvate from D-alanine
Step 1 of 1: D-amino acid dehydrogenase, gene dadA (GbCGDNIH1_0502), UniProt Q0BUV2, EC 1.4.99.-
  a D-alpha-amino acid + A + H2O = a 2-oxocarboxylate + AH2 + NH4(+) [RHEA:18125]
  Cofactors: FAD
  Function: Oxidative deamination of D-amino acids.
